BioModels BIOMD0000001041: Kimmel2021 - T cell competition and stochastic extinction events in CAR T cell therapy

Organism: Homo sapiens
Publication: PMID 33757357
Annotated as: NCIT:C15438, NCIT:C126102, DOID:0060060, GO:0002837

This mathematical model of T cell-tumour interactions considering the roles of T cell competition and stochastic extinction events in CAR T cell therapy is described by the publication: Kimmel GJ, Locke FL, Altrock PM. "The roles of T cell competition and stochastic extinction events in chimeric antigen receptor T cell therapy." Proc Biol Sci. 2021 Mar 31;288(1947):20210229. doi: 10.1098/rspb.2021.0229
Comment: Reproduction of Fig. 2(a) and (b) was simulated by using the fitted model parameter set given in Table 1 of the manuscript's Supplementary Material, however substituting the values of r_N and rho_C for those stated in Table 1 of the publication manuscript, i.e. r_N = 0.17 and rho_C = 0.0251.
Abstract: Chimeric antigen receptor (CAR) T cell therapy is a remarkably effective immunotherapy that relies on in vivo expansion of engineered CAR T cells, after lymphodepletion (LD) by chemotherapy. The quantitative laws underlying this expansion and subsequent tumour eradication remain unknown. We develop a mathematical model of T cell–tumour cell interactions and demonstrate that expansion can be explained by immune reconstitution dynamics after LD and competition among T cells. CAR T cells rapidly grow and engage tumour cells but experience an emerging growth rate disadvantage compared to normal T cells. Since tumour eradication is deterministically unstable in our model, we define cure as a stochastic event, which, even when likely, can occur at variable times. However, we show that variability in timing is largely determined by patient variability. While cure events impacted by these fluctuations occur early and are narrowly distributed, progression events occur late and are more widely distributed in time. We parameterized our model using population-level CAR T cell and tumour data over time and compare our predictions with progression-free survival rates. We find that therapy could be improved by optimizing the tumour-killing rate and the CAR T cells' ability to adapt, as quantified by their carrying capacity. Our tumour extinction model can be leveraged to examine why therapy works in some patients but not others, and to better understand the interplay of deterministic and stochastic effects on outcomes. For example, our model implies that LD before a second CAR T injection is necessary.

Compartments: compartment (size 1)

Species
- Normal_T_cells: initial 6; CL:0000084
- CAR_T_cells: initial 0.36; CL:0000084; NCIT:C137999
- Antigen-presenting_tumour_cells: symbol Antigen_presenting_tumour_cells; initial 94.86; CL:0001063; CL:0001201; CHEBI:144829
- Total_lymphocyte_count: initial 6.36; fixed; CL:0000084; NCIT:C122157

Reactions
1. Normal_T_cell_population_growth: (nothing) => Normal_T_cells
   modifier: CAR_T_cells (lowers the rate)
   rate = compartment * Rate_Law_for_Normal_T_cell_population_growth(r_N, Normal_T_cells, CAR_T_cells, K_N)
   GO:0042098
2. CAR_T_cell_population_growth: (nothing) => CAR_T_cells
   modifier: Normal_T_cells (lowers the rate)
   rate = compartment * Rate_Law_for_CAR_T_cell_population_growth(r_C, CAR_T_cells, Normal_T_cells, K_C)
   GO:0042098
3. Tumour_growth: (nothing) => Antigen-presenting_tumour_cells
   rate = compartment * Rate_Law_for_Tumour_growth(r_B, Antigen_presenting_tumour_cells)
   GO:0008283
4. Tumour_killing: Antigen-presenting_tumour_cells => (nothing)
   modifier: CAR_T_cells (raises the rate)
   rate = compartment * Rate_Law_for_Tumour_killing(gamma_B, Antigen_presenting_tumour_cells, CAR_T_cells, k_B)
   GO:0001906

Rules and equations
- Total_lymphocyte_count = Normal_T_cells + CAR_T_cells
- r_C = rho_C + b * (Total_lymphocyte_count - K_N)^2 / (a * Total_lymphocyte_count^2 + (Total_lymphocyte_count - K_N)^2)

Functions
- Rate_Law_for_Normal_T_cell_population_growth(r_N, N, C, K_N) = (-r_N) * N * ln((N + C) / K_N)
- Rate_Law_for_Tumour_growth(r_B, B) = r_B * B
- Rate_Law_for_Tumour_killing(gamma_B, B, C, k_B) = gamma_B * B * C / (k_B + C)
- Rate_Law_for_CAR_T_cell_population_growth(r_C, C, N, K_C) = (-r_C) * C * ln((N + C) / K_C)

Parameters
K_N = 500 #/ul; K_C = 139 #/ul; r_N = 0.17 1/d; rho_C = 0.0251 1/d; a = 0.423; b = 0.525 d; r_B = 0.01 1/d; gamma_B = 1.15 1/d; k_B = 4.05 #/ul